Pathway figure: Proposed model of cellular crosstalk between macrophages and adipocytes in obesity and SDBs
Paper: Therapeutic nutrition strategies for the shared pathophysiology of obesity and sleep-disordered breathings. Chunzhuo Xu, et al. Nutr J. 2026;25(NA). PMC12797538, F4

Caption: Proposed model of cellular crosstalk between macrophages and adipocytes in obesity and SDBs. In patients with SDBs, macrophages exhibit significant activation of NF-κB, a master transcriptional regulator of inflammation. This activation drives the robust production of proinflammatory cytokines, including IL-6, IL-1β, and TNF-α. Moreover, the NLRP3 inflammasome pathway is markedly upregulated in SDBs-associated macrophages, leading to caspase-1-dependent processing and secretion of these inflammatory mediators. The elevated TNF-α levels promote adipose tissue lipolysis and worsen insulin resistance through multiple mechanisms. Furthermore, NF-κB activation in adipocytes creates a proinflammatory microenvironment by both increasing secretion of inflammatory mediators and suppressing production of anti-inflammatory factors. This dual effect establishes a vicious cycle of metabolic dysfunction and inflammation. Abbreviations: IRS: insulin receptor; NF-κB: nuclear factor x-light-chain-enhancer of activated B cells; NLRP3: nucleotide-binding domain (NOD)-like receptor protein 3; TLR4: Toll-like-receptor 4; TNFα: tumor necrosis factor-alpha
